Guanosine
Bos taurus, Comparative Toxicogenomics Database, MeSH D006151

Interactions in context:
- [PNP protein co-treated with Dithiothreitol co-treated with Guanosine] results in increased chemical synthesis of Arsenites (PMID 12388830)
- [PNP protein co-treated with Dithiothreitol co-treated with Guanosine] results in increased reduction of arsenic acid (PMID 12388830)
